# Kufs disease
KEGG disease H02276
Also called: Adult-onset neuronal ceroid lipofuscinosis
Category: Inherited metabolic disorder, Lysosomal disease

Kufs disease, an adult-onset neuronal ceroid lipofuscinosis (NCL), differs from most other forms of NCL because the retina is not involved, and vision is preserved. The clinical presentation has been divided into two types. Type A presents with progressive myoclonus epilepsy, whereas type B presents with dementia and a variety of motor disturbances. It has been reported that mutations in CLN6 cause recessive type A Kufs disease. Mutations in DNAJC5 have been found in some cases of dominant Kufs disease, also presenting with progressive myoclonus epilepsy. Mutations in CTSF were recently identified in recessive type B Kufs disease.

[Genes]
* DNAJC5 (DnaJ heat shock protein family (Hsp40) member C5)
* CLN6 (CLN6 transmembrane ER protein)
* CTSF (cathepsin F)

[Pathways]
* Protein processing in endoplasmic reticulum (hsa04141)
* Apoptosis (hsa04210)
* Lysosome (hsa04142)

[Networks]
* Lysosome biogenesis (nt06550)

[Parent group]
* Neuronal ceroid lipofuscinosis
* Progressive myoclonic epilepsy
* Lysosomal storage disease

[Subgroups]
* Neuronal ceroid lipofuscinosis 4
* Neuronal ceroid lipofuscinosis 6B
* Neuronal ceroid lipofuscinosis 13

[Classification]
* Human diseases in ICD-11 classification > 05 Endocrine, nutritional or metabolic diseases > Metabolic disorders > Inborn errors of metabolism > 5C56  Lysosomal diseases
* Pathway-based classification of diseases > Cellular processes > nt06550  Lysosome biogenesis

[Cross-references]
* ICD-11: 5C56.1
* MeSH: D009472
* OMIM: 162350 204300 615362

[References]
* Arsov T et al. Kufs disease, the major adult form of neuronal ceroid lipofuscinosis, caused by mutations in CLN6. Am J Hum Genet 88:566-73 (2011) doi:10.1016/j.ajhg.2011.04.004
* Noskova L et al. Mutations in DNAJC5, encoding cysteine-string protein alpha, cause autosomal-dominant adult-onset neuronal ceroid lipofuscinosis. Am J Hum Genet 89:241-52 (2011) doi:10.1016/j.ajhg.2011.07.003
* Smith KR et al. Cathepsin F mutations cause Type B Kufs disease, an adult-onset neuronal ceroid lipofuscinosis. Hum Mol Genet 22:1417-23 (2013) doi:10.1093/hmg/dds558
